Pathway figure: Effect of A
Paper: Anaplasma phagocytophilum Manipulates Host Cell Apoptosis by Different Mechanisms to Establish Infection. Pilar Alberdi, et al. Vet Sci. 2016 Sep;3(3):15. PMC5606577, Figure 3

Caption: Effect of A. phagocytophilum infection on apoptosis pathways in tick cells. (A) In I. ricinus IRE/CTVM20 cells, A. phagocytophilum inhibits apoptosis through up-regulation of the JAK/STAT pathway and up-regulation of FAS coding genes in the extrinsic pathway; (B) A. phagocytophilum inhibits apoptosis in I. scapularis ISE6 cells by down-regulation of the the intrinsic apoptosis pathway, modulation of protein processing in the ER and glucose metabolism. Down-regulation of α-fodrin and Neogenin has also been observed in ISE6 cells. Up-regulated in green, down-regulated in red. ASK1: apoptosis signal-regulating kinase 1; MKK: mitogen-activated protein kinase; SOCS: suppressor of cytokine signalling.
